acylphloroglucinol glucosyltransferase
KEGG ortholog K22950
Symbol: UGT71K3
EC: 2.4.1.358

## Reactions catalysed
  UDP-glucose + 2-Acylphloroglucinol <=> UDP + 2-Acylphloroglucinol 1-O-beta-D-glucoside (R12160)

## Functional classification
  KEGG Orthology (KO) > Not Included in Pathway or Brite > Unclassified: metabolism > Enzymes with EC numbers
  Enzymes > 2. Transferases > 2.4  Glycosyltransferases > 2.4.1  Hexosyltransferases > 2.4.1.358  acylphloroglucinol glucosyltransferase

## References
  Song C et al. A UDP-glucosyltransferase functions in both acylphloroglucinol glucoside and anthocyanin biosynthesis in strawberry (Fragaria x ananassa). Plant J 85:730-42 (2016) doi:10.1111/tpj.13140
